MNXR203237: reaction in the MetaNetX namespace

Reaction: 3-oxopropanoate (MNXM1368841) + acetone (MNXM398) = (S)-3-hydroxy-5-oxohexanoate (MNXM5523)
Mass and charge balanced.
Compounds:
- 3-oxopropanoate (MNXM1368841; chebi:33190), C3H3O3, charge -1, SMILES O=CCC(=O)[O-]
- acetone (MNXM398; chebi:15347), C3H6O, charge 0, SMILES CC(C)=O
- (S)-3-hydroxy-5-oxohexanoate (MNXM5523; chebi:231733), C6H9O4, charge -1, SMILES CC(=O)C[C@H](O)CC(=O)[O-]

The same reaction in each source database:
- Rhea 80831: (S)-3-hydroxy-5-oxohexanoate = acetone + 3-oxopropanoate
